Organism: Macaca nemestrina
Source: miRTarBase
Content: experimentally tested microRNA to target interactions; genes are those of the organism named

Repressed targets with strong evidence (1):
- ESRRG (estrogen related receptor gamma): Luciferase reporter assay; PMID 23589079

microRNA: hsa-miR-205-5p
